MNXR164663: sterol O-acyltransferase

Reaction: (15Z)-tetracosenoyl-CoA + cholesterol = (15Z-tetracosenoyl)-cholesterol + CoA
Mass and charge balanced.
Compounds:
- (15Z)-tetracosenoyl-CoA (MNXM1103643; chebi:74128), C45H76N7O17P3S, charge -4, SMILES CCCCCCCC/C=C\CCCCCCCCCCCCCC(=O)SCCNC(=O)CCNC(=O)[C@H](O)C(C)(C)COP(=O)([O-])OP(=O)([O-])OC[C@H]1O[C@@H](N2C=NC3=C2N=CN=C3N)[C@H](O)[C@@H]1OP(=O)([O-])[O-]
- cholesterol (MNXM726122; chebi:16113), C27H46O, charge 0, SMILES CC(C)CCC[C@@H](C)[C@H]1CC[C@H]2[C@@H]3CC=C4C[C@@H](O)CC[C@]4(C)[C@H]3CC[C@]12C
- (15Z-tetracosenoyl)-cholesterol (MNXM35656; chebi:232414), C51H90O2, charge 0, SMILES CCCCCCCC/C=C\CCCCCCCCCCCCCC(=O)O[C@H]1CC[C@@]2(C)C(=CC[C@H]3[C@@H]4CC[C@H]([C@H](C)CCCC(C)C)[C@@]4(C)CC[C@@H]32)C1
- CoA (MNXM727276; chebi:57287), C21H32N7O16P3S, charge -4, SMILES CC(C)(COP(=O)([O-])OP(=O)([O-])OC[C@H]1O[C@@H](N2C=NC3=C2N=CN=C3N)[C@H](O)[C@@H]1OP(=O)([O-])[O-])[C@@H](O)C(=O)NCCC(=O)NCCS
EC numbers: 2.3.1.26 (sterol O-acyltransferase)

The same reaction in each source database:
- MetaCyc RXN-20222: (15Z)-tetracosenoyl-CoA + cholesterol => cholesteryl nervonate + coenzyme A
